2-(1'H-indole-3'-carbonyl)thiazole-4-carboxylic acid methyl ester
Mus musculus, Comparative Toxicogenomics Database, MeSH C548651

2-(1'H-indole-3'-carbonyl)thiazole-4-carboxylic acid methyl ester results in increased expression of mRNA:
- Abcb6, Abcb8, Abcc4, Abtb3, Acaa1b, Acat3, Acp3, Ada, Adamts5, Adcy7, Adh7, Adora1, Adrb2, Afdn, Aff3, Afp, Aftph, Ahrr, Cyp1a1, Akap1, Akr1c14, Aldh3a1, Als2, Anp32a, Anpep, Antxr2, Aox3, Apbb2, Apold1, Arfgap3, Arhgap10, Arhgap28, Arhgap6, Arhgef28, Arhgef3, Arl6ip5, Armc9, Arrdc3, Artn, As3mt, Ascc1, Atg9b, Atp1b3, Atp6v0a1, Atp6v0d1, Atp9a, Atxn1, Axin2, Baiap2l1, Bet1l, Birc3, Bmf, Bmp2, Bpgm, Bsn, C1qtnf1, C1qtnf3, Caprin2, Cbr1, Cbr3, Ccbe1, Ccl20, Ccn1, Ccn5, Ccno, Ccrl2, Cd248, Cd274, Cd276, Cd38, Cd44, Cd68, Cda, Cdh26, Cdsn, Chac1, Chi3l1, Clca1, Cldnd1, Col6a3, Comt, Cpox, Creb3l1, Csf3, Cth, Cxcl13, Cyfip2, Cygb, Cyp1b1, Cyp2s1, Cysltr1, Dapk1, Dapp1, Dctn6, Ddi2, Ddit4l, Ddr2, Dgat2, Dhrs1, Dhrs7, Dhx34, Disp2, Dlk1, Dll1, Dnmt3l, Dpep1, Dtx3l, Dtx4, Dusp3, Ecel1, Ecsit, Edc3, Eef2k, Egln3, Elp3, Enpp1, Enpp3, Epb41l3, Epb41l4a, Epyc, Erbb3, Ereg, Esrrg, Exoc3, Exph5, Fabp4, Fabp5, Fbxo32, Fbxo36, Fgfbp3, Flrt3, Fn3k, Foxa2, Foxq1, Fryl, Gab1, Galnt10, Garem1, Gas2, Gbp2, Gbp6, Gch1, Gclc, Ggt5, Gk5, Glcci1, Glul, Gnb4, Gpc1, Gpr146, Gpr19 (PMID 19933214)
- Gprc5a, Grem1, Gsdmd, Gsdme, Gulp1, H13, H19, H6pd, Hadh, Hebp1, Hk2, Hlf, Hoxa2, Hs3st1, Hspa4l, Ier3, Ifi30, Ifi47, Ifnar2, Ift56, Igsf3, Igsf8, Il4ra, Inhbb, Insl6, Ints6l, Irak2, Irf1, Itga6, Itih5, Jak1, Kbtbd11, Kcnk2, Kcnk6, Kif26b, Klf2, Klf9, Krt80, Ktn1, Lcorl, Ldb3, Lgals3, Lif, Lmo7, Lmod1, Lrp4, Lrrc8d, Lum, Maff, Malt1, Masp1, Mboat4, Mbp, Mcc, Med24, Megf10, Mettl1, Mettl27, Mfap3l, Mllt3, Mpp2, Mpp4, Myo1b, Myo7a, Naprt, Nav1, Nbl1, Necab3, Nedd9, Nfatc4, Nfe2l2, Nfkbiz, Nme5, Nmnat2, Nop10, Nomo1, Nos3, Noxo1, Nqo1, Nr1d1, Nr3c1, Nr4a3, Nrg1, Nrp2, Nsg2, Nt5e, Oaf, Olfm1, Oplah, Osbpl2, P2rx6, P3h2, Pak3, Parp14, Parp9, Pcdh19, Pcp2, Pcyt1b, Pdha1, Pdk1, Pdk3, Peg3, Pex2, Phf7, Pik3r3, Pip4k2b, Pitpnc1, Pla2g4a, Plcg2, Pld1, Plek, Plekhh2, Plxna4, Pml, Pmm1, Pnldc1, Pnoc, Por, Ppm1l, Prrx2, Prss35, Prx, Psmb10, Psmb8, Psmb9, Ptger2, Ptgr3, Ptgs1, Ptgs2, Ptprb, Ptx3, Pvalb, Rab3b, Ramp2, Rassf6, Rbfox1, Retn, Rhoj, Rhpn2, Rigi, Ripk3, Ropn1l, Rpa1, Rpl5, Rpusd2, Rtl5, Rtn2, Rtn4rl1, Runx1, Rusc2 (PMID 19933214)
- Samd12, Scara5, Sec61a2, Selenbp1, Selenbp2, Sergef, Serpina3n, Serpine1, SIGLEC5, Skic8, Slc12a6, Slc14a1, Slc16a9, Slc1a2, Slc1a4, Slc20a1, Slc22a14, Slc22a4, Slc25a22, Slc26a2, Slc2a6, Slc36a2, Slc38a2, Slc40a1, Slc4a11, Slc6a9, Slc7a1, Slc7a4, Smoc1, Smpd3, Snca, Snrpa1, Snx18, Sorcs2, Sphk1, Spint1, Spock2, Spon2, Spry1, Srsf10, Ssbp2, Ssx2ip, St3gal6, St8sia1, Stard8, Stat1, Stc1, Stc2, Stx17, Stxbp2, Syne2, Tac1, Tagln2, Tapbpl, Tbc1d1, Tbc1d16, Tbc1d8, Tcf21, Tchh, Tenm3, Tgfb3, Tgfbi, Tha1, Tiam1, Tiparp, Tll1, Tm2d3, Tmem119, Tmem140, Tmem237, Tmem26, Tmem38b, Tmem45a, Tmem97, Tnfaip2, Tnfrsf18, Tnfrsf19, Tnfrsf1b, Tnfsf12, Tnik, Tpcn2, Tpst2, Traf5, Trappc5, Trib3, Trim12a, Trmt10a, Trp63, Trps1, Tsc22d3, Tshz2, Tsku, Tslp, Tspan33, Ttc28, Ttc8, Ttf1, Tyro3, Ubl3, Ucp2, Unc13b, Unc45b, Unc5c, Usp46, Vav3, Vcan, Vgf, Vit, Vldlr, Vnn1, Vstm2a, Wfs1, Xdh, Xpr1, Zbp1, Zc3h3, Zfp28, Zfp39, Zfp53, Zfp608, Zfp672, Zfp9, Zhx2 (PMID 19933214)
- Ahr (PMID 12409613)

2-(1'H-indole-3'-carbonyl)thiazole-4-carboxylic acid methyl ester results in decreased expression of mRNA:
- Abca9, Ackr3, Adam23, Adamts2, Adamts3, Adamts9, Adarb1, Adcy1, Adgrg1, Afmid, Aifm3, Akt3, Alad, Aldoc, Amot, Angpt4, Angptl7, Ank3, Ankrd44, Ano1, Ap1s2, Apcdd1, Arhgap18, Arhgap20, Armcx6, Atf3, Atp1b1, Atp1b2, B3galt1, Bambi, Baz1a, Bcar3, Bcl2, Bcl2l1, Bhlhe40, Bmal1, Bmp4, Bmp6, Bmpr1b, Btc, C1galt1, Cacna1g, Camk2g, Camk2n1, Camk4, Cand2, Card10, Carmil1, Cbarp, Cbx5, Ccdc69, Ccdc85a, Ccl2, Ccl7, Ccn2, Cd47, Cd53, Cd55, Cdc42ep1, Cdc6, Cdk6, Cdon, Cgn, Ch25h, Chd6, Chml, Chst1, Chst11, Clip1, Clmn, Cobl, Col8a1, Cotl1, Cpeb2, Crct1, Crybg1, Csdc2, Csf1, Csrnp1, Ctsc, Cx3cl1, Cxcl15, Cybrd1, Daam1, Dab2ip, Dact3, Dbp, Dclk1, Ddah2, Ddc, Ddx4, Deptor, Diras2, Dlg2, Dlx1, Dna2, Dnmt3a, Dock10, Dock11, Dpysl5, Dusp4, Dusp5, Dusp9, Dync1i1, Ear1, Edn1, Efna2, Efnb2, Egr3, Elmo1, Elovl7, Emb, Emp2, Enpep, Entrep1, Epas1, Epha2, Epha4, Epha7, Ephb3, Erf, Esr1, Etv5, Exoc4, Fat4, Fbxl7, Fer, Fgd6, Fgf10, Fgf18, Fgfr1, Fgfr2, Fign, Flt1, Fmo1, Fn1, Foxc2, Frzb, Fst, Fzd4, Gab2, Galnt15, Galnt18, Garem2, Gata6, Gfod1, Ghr, Gjb3, Gna14, Gnai1 (PMID 19933214)
- Gpr153, Gpr155, Gprasp1, Gprc5b, Gramd1b, Grk5, Gvin1, Hbegf, Hdac9, Hectd2, Hecw1, Hhex, Hlx, Hmgcs2, Hopx, Hoxa4, Hoxb2, Hoxb5, Hoxb6, Hspa12b, Icosl, Id1, Id3, Id4, Ier5l, Ifngr1, Igf1, Igfbp3, Il18rap, Il1rl1, Il33, Il6ra, Ints6, Itgb1bp1, Itprid2, Ivl, Jag1, Jph1, Kcnh1, Kctd15, Kif5b, Klf16, Klhdc8a, Klhl29, Kmt5b, Lce3c, Lfng, Lgals7, Limd2, Loxl4, Lrrc4, Lypd1, Mafb, Magi3, Maoa, Map1b, Map4k5, Mapk11, Marcks, Mbd5, Mboat1, Met, Mex3b, Mical2, Mid1ip1, Mkx, Mmp17, Mthfd2, Mtmr7, Mycn, Myo10, Napg, Ncor1, Nectin2, Nectin3, Net1, Neto2, Nfic, Nkd1, Noct, Nostrin, Npas2, Npl, Npy1r, Nr6a1, Nrm, Nrp1, Nsd2, Ntf5, Nuak2, Nupr1, Nxph1, Nxph3, Oaz3, Osbpl1a, Osbpl6, Osr1, Pak1, Papss2, Pbx3, Pcbp4, Pcdh18, Pcdh7, Pde10a, Pde5a, Pde8a, Pdgfa, Pdlim4, Pdlim5, Pdzd2, Pkia, Plcb1, Plcb4, Plcl1, Plekhg2, Plekhg3, Plxdc2, Plxnd1, Podxl, Postn, Pparg, Ppl, Ppp1r3b, Ppp1r3c, Ppp2r2b, Ppp3cc, Prkg2, Prokr1, Prr15, Psd3, Ptpn2, Ptprz1, Rab27b, Rapgef6, Raph1, Rasal2, Rasgrp3, Rasl11b, Rassf2, Rgs16, Rgs17, Rhbdl3, Rhobtb3, Rif1, Rnf20, Ror1, Rps6ka3, Rps6ka5, Rspo2, Rspo3 (PMID 19933214)
- Rufy3, S1pr3, Selp, Sema3a, Sema3d, Sema3e, Sema6a, Serpinb1a, Serpinb8, Serpini1, Sfmbt2, Sfrp2, Sfswap, Sh2d4a, Shox2, Shroom3, Sik1, Sik2, Slc12a2, Slc16a3, Slc1a3, Slc25a12, Slc39a8, Slc45a3, Slc4a7, Slc7a2, Slmap, Smad6, Smad7, Smarca1, Smtn, Snai2, Sncaip, Sntb2, Socs5, Sorbs2, Sorbs3, Sox11, Spata13, Spire2, Sprr1a, Spsb1, Srsf12, Ssbp3, St3gal5, Stau2, Steap4, Stk39, Stxbp6, Sv2a, Synpr, Tcf23, Tdrkh, Tec, Tef, Tes, Tfeb, Tgfa, Tgfb1, Tgfb2, Tgfbr1, Tgm2, Thbd, Tigd3, Tle3, Tln2, Tlnrd1, Tmcc2, Tnfaip8, Tnfrsf12a, Tnfrsf21, Trim8, Ttc7, Ttc7b, Ttll7, Ubox5, Unc13c, Ung, Usp2, Ust, Vdr, Vps13a, Vps35, Wipf3, Wnk4, Wnt5b, Wnt9a, Wt1, Wwc1, Zbtb46, Zbtb7c, Zc3h12c, Zfp185, Zfp467, Zfp618, Zfpm2 (PMID 19933214)

2-(1'H-indole-3'-carbonyl)thiazole-4-carboxylic acid methyl ester results in increased expression of protein:
- Cd86, Icam1 (PMID 21097750)
- Cyp1a1 (PMID 16545771)

2-(1'H-indole-3'-carbonyl)thiazole-4-carboxylic acid methyl ester results in decreased expression of protein:
- Ahr (PMID 16545771)
- Itgax (PMID 21097750)

2-(1'H-indole-3'-carbonyl)thiazole-4-carboxylic acid methyl ester affects the expression of mRNA:
- Aldh1a1 (PMID 21068375)
- Cyp1a1 (PMID 22572380)

2-(1'H-indole-3'-carbonyl)thiazole-4-carboxylic acid methyl ester affects the localization of protein:
- Ahr (PMID 16545771)

Interactions in context:
- 2-(1'H-indole-3'-carbonyl)thiazole-4-carboxylic acid methyl ester binds to and results in increased activity of AHR protein (PMID 16545771)
- 2-(1'H-indole-3'-carbonyl)thiazole-4-carboxylic acid methyl ester inhibits the reaction [Tetrachlorodibenzodioxin binds to AHR protein] (PMID 12409613)
- 3'-methoxy-4'-nitroflavone inhibits the reaction [2-(1'H-indole-3'-carbonyl)thiazole-4-carboxylic acid methyl ester results in increased expression of AHR mRNA] (PMID 12409613)
- AHR protein affects the susceptibility to 2-(1'H-indole-3'-carbonyl)thiazole-4-carboxylic acid methyl ester (PMID 21068375)
- AHR protein affects the susceptibility to 2-(1'H-indole-3'-carbonyl)thiazole-4-carboxylic acid methyl ester analog (PMID 30499018)
- 2-(1'H-indole-3'-carbonyl)thiazole-4-carboxylic acid methyl ester affects the reaction [[Freund's Adjuvant co-treated with MOG protein modified form] affects the expression of CD86 protein] (PMID 21068375)
- 2-(1'H-indole-3'-carbonyl)thiazole-4-carboxylic acid methyl ester promotes the reaction [Etoricoxib results in increased expression of CYP1A1 protein] (PMID 37890551)
- Sorafenib inhibits the reaction [2-(1'H-indole-3'-carbonyl)thiazole-4-carboxylic acid methyl ester results in increased expression of CYP1A1 mRNA] (PMID 35124147)
- Sorafenib inhibits the reaction [2-(1'H-indole-3'-carbonyl)thiazole-4-carboxylic acid methyl ester results in increased expression of CYP1A1 protein] (PMID 35124147)
- 2-(1'H-indole-3'-carbonyl)thiazole-4-carboxylic acid methyl ester affects the reaction [MOG protein modified form affects the expression of IFNG protein] (PMID 21068375)
- 2-(1'H-indole-3'-carbonyl)thiazole-4-carboxylic acid methyl ester inhibits the reaction [Dextran Sulfate results in increased expression of IFNG protein] (PMID 29672155)
- 2-(1'H-indole-3'-carbonyl)thiazole-4-carboxylic acid methyl ester affects the reaction [[Freund's Adjuvant co-treated with MOG protein modified form] affects the expression of IL10 protein] (PMID 21068375)
- 2-(1'H-indole-3'-carbonyl)thiazole-4-carboxylic acid methyl ester affects the reaction [MOG protein modified form affects the expression of IL10 protein] (PMID 21068375)
- 2-(1'H-indole-3'-carbonyl)thiazole-4-carboxylic acid methyl ester promotes the reaction [Dextran Sulfate results in increased expression of IL10 protein] (PMID 29672155)
- 2-(1'H-indole-3'-carbonyl)thiazole-4-carboxylic acid methyl ester affects the reaction [[Freund's Adjuvant co-treated with MOG protein modified form] affects the expression of IL17A protein] (PMID 21068375)
- 2-(1'H-indole-3'-carbonyl)thiazole-4-carboxylic acid methyl ester affects the reaction [MOG protein modified form affects the expression of IL17A protein] (PMID 21068375)
- 2-(1'H-indole-3'-carbonyl)thiazole-4-carboxylic acid methyl ester inhibits the reaction [Dextran Sulfate results in increased expression of IL17A protein] (PMID 29672155)
- 2-(1'H-indole-3'-carbonyl)thiazole-4-carboxylic acid methyl ester inhibits the reaction [Dextran Sulfate results in increased expression of IL1A protein] (PMID 29672155)
- 2-(1'H-indole-3'-carbonyl)thiazole-4-carboxylic acid methyl ester affects the reaction [[Freund's Adjuvant co-treated with MOG protein modified form] affects the expression of IL1B protein] (PMID 21068375)
- 2-(1'H-indole-3'-carbonyl)thiazole-4-carboxylic acid methyl ester inhibits the reaction [Dextran Sulfate results in increased expression of IL1B protein] (PMID 29672155)
- 2-(1'H-indole-3'-carbonyl)thiazole-4-carboxylic acid methyl ester affects the reaction [[Freund's Adjuvant co-treated with MOG protein modified form] affects the expression of IL23A protein] (PMID 21068375)
- 2-(1'H-indole-3'-carbonyl)thiazole-4-carboxylic acid methyl ester affects the reaction [[Freund's Adjuvant co-treated with MOG protein modified form] affects the expression of IL6 protein] (PMID 21068375)
- 2-(1'H-indole-3'-carbonyl)thiazole-4-carboxylic acid methyl ester inhibits the reaction [Dextran Sulfate results in increased expression of IL6 protein] (PMID 29672155)
- 2-(1'H-indole-3'-carbonyl)thiazole-4-carboxylic acid methyl ester affects the reaction [[Freund's Adjuvant co-treated with MOG protein modified form] affects the expression of ITGAE protein] (PMID 21068375)
- 2-(1'H-indole-3'-carbonyl)thiazole-4-carboxylic acid methyl ester affects the reaction [[Freund's Adjuvant co-treated with MOG protein modified form] affects the expression of SPP1 protein] (PMID 21068375)
- 2-(1'H-indole-3'-carbonyl)thiazole-4-carboxylic acid methyl ester affects the reaction [[Freund's Adjuvant co-treated with MOG protein modified form] affects the expression of TGFB1 protein] (PMID 21068375)
- 2-(1'H-indole-3'-carbonyl)thiazole-4-carboxylic acid methyl ester affects the reaction [MOG protein modified form affects the expression of TGFB1 protein] (PMID 21068375)
- 2-(1'H-indole-3'-carbonyl)thiazole-4-carboxylic acid methyl ester inhibits the reaction [Dextran Sulfate results in increased expression of TNF protein] (PMID 29672155)

Effects on cell and tissue processes:
- 2-(1'H-indole-3'-carbonyl)thiazole-4-carboxylic acid methyl ester inhibits the reaction [Dextran Sulfate results in decreased CD4-positive, alpha-beta T cell proliferation], in Spleen (PMID 29672155)
- 2-(1'H-indole-3'-carbonyl)thiazole-4-carboxylic acid methyl ester inhibits the reaction [Dextran Sulfate results in increased CD4-positive, alpha-beta T cell proliferation], in Intestines, Lymph Nodes (PMID 29672155)
- 2-(1'H-indole-3'-carbonyl)thiazole-4-carboxylic acid methyl ester inhibits the reaction [Dextran Sulfate results in increased CD4-positive, alpha-beta T cell proliferation], in Colon, Mucous Membrane (PMID 29672155)
- 2-(1'H-indole-3'-carbonyl)thiazole-4-carboxylic acid methyl ester inhibits the reaction [MOG protein modified form results in increased cell population proliferation], in Lymph Nodes, Cells (PMID 21068375)
- 2-(1'H-indole-3'-carbonyl)thiazole-4-carboxylic acid methyl ester results in decreased cellular metabolic process, in Liver, Cell Line, Tumor (PMID 35124147)
- [Sorafenib co-treated with 2-(1'H-indole-3'-carbonyl)thiazole-4-carboxylic acid methyl ester] results in decreased cellular metabolic process, in Liver, Cell Line, Tumor (PMID 35124147)
- 2-(1'H-indole-3'-carbonyl)thiazole-4-carboxylic acid methyl ester inhibits the reaction [Dextran Sulfate results in decreased dendritic cell proliferation], in Intestines, Lymph Nodes (PMID 29672155)
- 2-(1'H-indole-3'-carbonyl)thiazole-4-carboxylic acid methyl ester inhibits the reaction [Dextran Sulfate results in decreased dendritic cell proliferation], in Colon, Mucous Membrane (PMID 29672155)
- 2-(1'H-indole-3'-carbonyl)thiazole-4-carboxylic acid methyl ester affects homeostasis of number of cells within a tissue, in Thymus Gland, Thymocytes (PMID 16545771)
- 2-(1'H-indole-3'-carbonyl)thiazole-4-carboxylic acid methyl ester inhibits the reaction [Dextran Sulfate results in increased macrophage proliferation], in Intestines, Lymph Nodes (PMID 29672155)
- 2-(1'H-indole-3'-carbonyl)thiazole-4-carboxylic acid methyl ester inhibits the reaction [Dextran Sulfate results in increased macrophage proliferation], in Colon, Mucous Membrane (PMID 29672155)
- 2-(1'H-indole-3'-carbonyl)thiazole-4-carboxylic acid methyl ester inhibits the reaction [Dextran Sulfate results in increased macrophage proliferation], in Spleen (PMID 29672155)
- 2-(1'H-indole-3'-carbonyl)thiazole-4-carboxylic acid methyl ester affects plasma cell differentiation, in B-Lymphocytes (PMID 22572380)
- 2-(1'H-indole-3'-carbonyl)thiazole-4-carboxylic acid methyl ester affects regulatory T cell differentiation, in CD4-Positive T-Lymphocytes (PMID 21068375)
- [2-(1'H-indole-3'-carbonyl)thiazole-4-carboxylic acid methyl ester co-treated with Dextran Sulfate] results in increased regulatory T cell differentiation, in Intestines, Lymph Nodes (PMID 29672155)
- [2-(1'H-indole-3'-carbonyl)thiazole-4-carboxylic acid methyl ester co-treated with Dextran Sulfate] results in increased regulatory T cell differentiation, in Colon, Mucous Membrane (PMID 29672155)
- [2-(1'H-indole-3'-carbonyl)thiazole-4-carboxylic acid methyl ester co-treated with Dextran Sulfate] results in increased regulatory T cell differentiation, in Spleen (PMID 29672155)
- 2-(1'H-indole-3'-carbonyl)thiazole-4-carboxylic acid methyl ester affects T cell differentiation in thymus, in Thymus Gland, Thymocytes (PMID 16545771)
- 2-(1'H-indole-3'-carbonyl)thiazole-4-carboxylic acid methyl ester results in increased T cell proliferation, in Intestines, Lymph Nodes (PMID 29672155)
- 2-methyl-2H-pyrazole-3-carboxylic acid (2-methyl-4-o-tolylazophenyl)amide inhibits the reaction [2-(1'H-indole-3'-carbonyl)thiazole-4-carboxylic acid methyl ester results in increased T cell proliferation], in Intestines, Lymph Nodes (PMID 29672155)
